Regulon: YisR regulon
Species: Bacillus pumilus SAFR-032
Database: RegPrecise 3
Biological process: Metabolite transport
Regulator family: AraC
Regulator locus tag: BPUM_1014
Regulog: YisR - Bacillales
Regulator type: Transcription factor
Regulation mode: activator
Size: 1 genes in 1 operons
Method: comparative genomics reconstruction; positions are relative to the first gene's start codon

Regulated operons:
- yisQ. Site: TGAAGTCGGATTTCTCCAAT at -100 (score 6.7). Genes: yisQ (BPUM_1013): Na+-driven multidrug efflux pump, MATE family.
